Regulated operon: purA
Species: Bacillus subtilis 168
Database: DBTBS 4.1

Genes
Genes Synonyms Direction Genome position Function COG ID
purA
- 4155433..4156725 COG0104F

Operon evidence: Northern blotting (1.40 kb transcript)
Reference: Mantsala P & Zalkin H (1992), Nickel M, et al. (2004)

Promoters

Binding factor Regulation Location Absolute position Binding seq.(cis-element) Experimental evidence
PurR Negative -88:-35 4156804..4156857 GAATGGAAGCGAACGAATATAGATTTACAATAAATTAATGTTCGGATTTACAAT Saxild HH & Nygaard P (1991): Enzyme activity measurement
Weng M, et al. (1995): GS
Shin BS, et al. (1997): GS FT
Rappu P, et al. (1999): RG DP DB
Saxild HH, et al. (2001): HM
Rappu P, et al. (2005): RG SDM GS
SigA Promoter -46:+18 4156752..4156815 CGGATTTACAATTGACTTTCTGTTTCTTCACTGATAAACTTGATTTGTTTGAATAGAATCGTTT Mantsala P, et al. (1992): PE

Terminator

Terminator sequence Absolute position Position from stop codon Free energy [kcal/mol] Downstream of
GTCTGCAAGCCCCTATTTAAGGGGCTTGTTTTTGTTTGAAAG
     >>>>>>>>>     <<<<<<<<<
4155396..4155418
15..37
-17.8
purA
